Reaction class: C1b-C1b:C1b+*-*+O1a:P1b-P1b
KEGG reaction class RC03073 (atom-type changes at the reaction centre, the different atoms and the matched atoms)

Substrate-product pairs
2-Hydroxyethylphosphonate / Hydroxymethylphosphonate

Reactions
2-Hydroxyethylphosphonate + Oxygen <=> Hydroxymethylphosphonate + Formate (R08864)

Pathways
Phosphonate and phosphinate metabolism (rn00440)
Biosynthesis of secondary metabolites (rn01110)

Orthologs
2-hydroxyethylphosphonate dioxygenase [EC:1.13.11.72] (K12905)
